MNXR136528: rbs_527

Reaction: PtsG-EIIA (MNXM6410) + Mal-EIIBC-phosphate (MNXM7503) = PtsG-EIIA-phosphate (MNXM6411) + Mal-EIIBC (MNXM7502)
Not balanced or not checked.
Compounds:
- PtsG-EIIA (MNXM6410; seedM:cpd16205)
- Mal-EIIBC-phosphate (MNXM7503; seedM:cpd16157)
- PtsG-EIIA-phosphate (MNXM6411; seedM:cpd16206)
- Mal-EIIBC (MNXM7502; seedM:cpd16156)

The same reaction in each source database:
- ModelSEED rxn11169 (rbs_527): Mal-EIIBC + PtsG-EIIA-phosphate = Mal-EIIBC-phosphate + PtsG-EIIA
